Fatty acid biosynthesis in Saccharomyces cerevisiae S288C
Subsystem of Dikicioglu2018 - Genome-scale metabolic model of Saccharomyces cerevisiae including comprehensive iron metabolism network (BioModels MODEL1709260000), a genome-scale metabolic model of Saccharomyces cerevisiae S288C. It holds 5 reactions and 6 genes.
The model assigns no subsystems; reactions are grouped by the KEGG pathway of their KEGG reaction, so a group may be only a fragment of its pathway.

reaction | equation | compartment | EC | gene rule | PMID
acetyl-CoA ACP transacylase | acetyl-CoA + ACP1 <=> acetyl-ACP + coenzyme A | mitochondrion | - | ACP1 | 15387819
acetyl-Coa carboxylase | acetyl-CoA + ATP + bicarbonate => ADP + H+ + malonyl-CoA + phosphate | mitochondrion | - | HFA1 | 14761959
malonyl-CoA-ACP transacylase | malonyl-CoA + ACP1 <=> carboxyacetyl-ACP + coenzyme A | mitochondrion | - | ACP1 and MCT1 | 15387819
acetyl-CoA carboxylase, reaction | acetyl-CoA + ATP + bicarbonate => ADP + H+ + malonyl-CoA + phosphate | cytoplasm | - | BPL1 and ACC1 | -
fatty-acid--CoA ligase (hexadecanoate) | ATP + coenzyme A + palmitate <=> AMP + diphosphate + palmitoyl-CoA | peroxisome | - | FAA2 | -

Genes: ACP1, HFA1, BPL1, ACC1, FAA2, MCT1